Organism: Homo sapiens
Category: Drug Action

## Description
Dinoprostone is a naturally occurring prostaglandin E2 (PGE2) with significant roles in various physiological processes, most notably in labor. This medication, available as a vaginal suppository, is used for several medical purposes. Firstly, it is employed to prepare the cervix for labor and induce labor itself. Dinoprostone's ability to stimulate the uterine muscles helps facilitate childbirth. Moreover, dinoprostone is utilized for pregnancy termination during the second trimester (from the 12th through the 20th gestational week) and for managing missed abortion or intrauterine fetal death up to 28 weeks of gestational age. Additionally, it plays a crucial role in the management of nonmetastatic gestational trophoblastic disease, specifically benign hydatidiform mole. Dinoprostone's versatility in various reproductive and obstetric contexts highlights its importance in women's health. Its mechanisms of action include direct stimulation of the myometrium and potential effects on cervical softening, effacement, and dilation, although the precise mechanisms are not fully understood.

## Proteins
Prostacyclin receptor (PTGIR, P43119)

## Compounds and other labels in the diagram
Activation; Magnesium; Protein

## References
PMID 29126136, PMID 11423534, PMID 11932268, PMID 12609998, PMID 11230166, PMID 14702039, PMID 12853948

Pathway: Dinoprostone Action Pathway (SMP0127013, PW128632)